# CDKN1B
Organism: Homo sapiens

Complexes listed under this subunit:
- CDK4, CCND1, CDKN1B [PDB; PDB:6p8g, PDB:6p8f, PDB:6p8e]